# Ester
KEGG compound C02391
Also called: Carboxylic ester

Properties:
- Formula: CO2R2

Reactions:
- Ester + H2O <=> Alcohol + Carboxylate (R00630, EC 3.1.1.1)

Comment:
- Generic compound in reaction hierarchy

Cross-references:
- PubChem: 5427
- ChEBI: 33308
